Possible Homo sapiens genes, matched automatically to the figure's text: CD28, CTLA4, ICOS, CD19, PTEN, CAT, PDK1, EIF4B, RHEB, DEPTOR

Caption: The PI3K/AKT/mTOR/S6K pathway plays a major role in the control of immune cell homeostasis. Class IA PI3Ks are heterodimeric molecules composed of a p110 catalytic subunit (p110α, p110β, or p110δ) and a p85 regulatory subunit. In immune cells, class IA PI3Ks can be activated via multiple surface tyrosine kinase-associated receptors [e.g., BCR, TCR, TLR, CD19, ICOS, PD-1, and CTLA-4] that bear YXXM motifs in their cytoplasmic domain. In the absence of ligand binding, the TSC1/TSC2 complex negatively regulates mTORC1, and therefore protein synthesis, by converting RHEB into its inactive GDP-bound state. After receptor activation, phosphorylated YXXM motifs provide binding sites for the p85 regulatory subunit that brings the p110 catalytic subunit to the membrane, where it converts PIP2 to PIP3. PIP3 serves as plasma membrane docking sites for PH-domain containing proteins, such as AKT, and its upstream activator PDK1. The activity of AKT is also positively regulated by mTORC2. Once phosphorylated, AKT inhibits the TSC1/TSC2 complex, and allows the release of GTP-bound RHEB, thereby enabling mTORC1 activation. Activated mTORC1 triggers biosynthetic pathways (protein synthesis) essential for cell proliferation, survival, and metabolism through S6Ks and 4E-BP1 phosphorylation, while inhibiting ULK1, and therefore autophagy. S6K phosphorylate numerous substrate, including ribosomal protein S6, eukaryotic translation initiation factor eIF4B, and eukaryotic elongation factor 2 (eEF2) kinase. The phosphorylation of 4E-BP1 prevents its binding to the cap-binding protein eIF4E, allowing it to participate in the formation of the eIF4F complex, which is composed of the DEAD-box RNA helicase eIF4A, the cap-binding protein eIF4E, and the large “scaffold” protein eIF4G, and which is required for the initiation of cap-dependent translation. PTEN is a negative regulator of PI3K/AKT/mTOR/S6K signaling pathway that dephosphorylates PIP3 back to PIP2. Red circles: phosphorylation; normal arrows: activation; blunt arrows: inhibition.
Paper: “Immune TOR-opathies,” a Novel Disease Entity in Clinical Immunology. Sophie Jung, et al. Front Immunol. 2018;9:966. PMC5954032, F1
Pathway figure: PI3K/AKT/mTOR/S6K pathway plays a major role in the control of immune cell homeostasis
